prostaglandin E2(out) + a dicarboxylate(in) = prostaglandin E2(in) + a dicarboxylate(out)
Rhea reaction RHEA:76123

Participants:
- prostaglandin E2 [prostaglandin E2(1−)] (outside): CHEBI:606564; formula C20H31O5, charge -1; SMILES CCCCC[C@H](O)/C=C/[C@H]1[C@H](O)CC(=O)[C@@H]1C/C=C\CCCC(=O)[O-]
- a dicarboxylate [dicarboxylic acid dianion] (inside): CHEBI:28965; formula C2O4R, charge -2; SMILES O=C([O-])*C(=O)[O-]
- prostaglandin E2 [prostaglandin E2(1−)] (inside): CHEBI:606564; formula C20H31O5, charge -1; SMILES CCCCC[C@H](O)/C=C/[C@H]1[C@H](O)CC(=O)[C@@H]1C/C=C\CCCC(=O)[O-]
- a dicarboxylate [dicarboxylic acid dianion] (outside): CHEBI:28965; formula C2O4R, charge -2; SMILES O=C([O-])*C(=O)[O-]
Reaction SMILES (left to right): CCCCC[C@H](O)/C=C/[C@H]1[C@H](O)CC(=O)[C@@H]1C/C=C\CCCC(=O)[O-].O=C([O-])*C(=O)[O-]>>CCCCC[C@H](O)/C=C/[C@H]1[C@H](O)CC(=O)[C@@H]1C/C=C\CCCC(=O)[O-].O=C([O-])*C(=O)[O-]
Status: approved, transport across a membrane, chemically balanced.
General form of 1 reaction(s):
- prostaglandin E2(out) + glutarate(in) = prostaglandin E2(in) + glutarate(out) (RHEA:72495)

Enzymes curated in Swiss-Prot (7 proteins, 7 organisms):
- Homo sapiens (Human): SLC22A6, Solute carrier family 22 member 6 (Q4U2R8; experimental; PMID:11907186)
- Rattus norvegicus (Rat): Slc22a6, Solute carrier family 22 member 6 (O35956; experimental; PMID:9228014)
- Bos taurus (Bovine): SLC22A6, Solute carrier family 22 member 6 (Q864Z3; by similarity)
- Macaca fascicularis (Crab-eating macaque) (Cynomolgus monkey): SLC22A6, Solute carrier family 22 member 6 (Q4W8A3; by similarity)
- Mus musculus (Mouse): Slc22a6, Solute carrier family 22 member 6 (Q8VC69; by similarity)
- Oryctolagus cuniculus (Rabbit): SLC22A6, Solute carrier family 22 member 6 (Q9TSY7; by similarity)
- Sus scrofa (Pig): SLC22A6, Solute carrier family 22 member 6 (Q8MK48; by similarity)

Literature: PMID:11907186, PMID:9228014
